Organism: Saccharomyces cerevisiae S288C
Source: YeastPathways SGD 22.5

Reaction steps:
1. dimethylallyl diphosphate + isopentenyl diphosphate => diphosphate + geranyl diphosphate (EC 2.5.1.1)
   enzyme: dimethylallyltransferase, encoded by ERG20 (YJL167W); evidence: experimental, PMID 2681213
2. geranyl diphosphate + isopentenyl diphosphate => diphosphate + (2E,6E)-farnesyl diphosphate (EC 2.5.1.10)
   enzyme: ω,E,E-farnesyl diphosphate synthase, encoded by ERG20 (YJL167W); evidence: experimental, PMID 2681213
3. isopentenyl diphosphate + (2E,6E)-farnesyl diphosphate => geranylgeranyl diphosphate + diphosphate (EC 2.5.1.29)
   enzyme: farnesyltranstransferase, encoded by BTS1 (YPL069C); evidence: experimental, PMID 7665600
4. isopentenyl diphosphate + geranylgeranyl diphosphate => all-trans-pentaprenyl diphosphate + diphosphate (EC 2.5.1.81)
5. copper-bound copper ligand [out] => copper-bound copper ligand [in] (location: cytosol to mitochondrial lumen)
   enzyme: mitochondrial copper carrier protein, encoded by PIC2 (YER053C)

Genes (4): ERG20, BTS1, PIC2, COQ1

Pathway name: hexaprenyl diphosphate biosynthesis

Identifier: HEXPPSYN-PWY-2
Pathway class: Polyprenyl Biosynthesis
Part of: superpathway of ubiquinone biosynthesis
References: PMID 11583838, 2681213
